Pathway figure: Physiologically-based pharmacokinetic model for pulmonary disposition of protein therapeutics in humans
Paper: Physiologically-based pharmacokinetic model for pulmonary disposition of protein therapeutics in humans. Prabhas Jagdale, et al. J Pharmacokinet Pharmacodyn. 2022 Oct 20 ;49(6):607-624. PMC9589728, F3

Caption: Schematic of the physiologically based lung compartment. Alveolar space is shown for demonstration, but the upper airway and lower airway pathways follow the same schematic as the alveolar pathway. The sub-compartments are connected in an anatomical manner including blood, lymph, 2-pore paracellular flow between vascular and interstitial space, permeability surface area product of drugs across ELF Space. The Endothelial and Epithelial space implies the endosomal space in these compartments and accounts for FcRn mediated transcytosis and endosomal uptake through micropinocytosis (. The plasma, endothelial and interstitial space mimics the process as in the generic tissue structure of the model. The paracellular transport across Interstitial and ELF space is reflected by process. The drug in the airways is deposited on the epithelial lining fluid, is the rate of deposition and reflects the rate at which undeposited drug is disposed from the airway space
